SIK2 activates VCP leading to ERAD pathway activation (Human)
Organism: Homo sapiens
Type: Gene Ontology causal activity model

Activities in causal order:
1. protein serine kinase activity, enabled by SIK2 [direct assay: PMID 24129571]
   input: VCP [PMID 24129571]
   occurs in: endoplasmic reticulum membrane [PMID 24129571]
   part of: positive regulation of ERAD pathway [PMID 24129571]
   directly positively regulates (+) step 2 (VCP ATP hydrolysis activity) [direct assay: PMID 24129571]
2. ATP hydrolysis activity, enabled by VCP [direct assay: PMID 24129571]
   occurs in: endoplasmic reticulum membrane [PMID 24129571]
   part of: ERAD pathway [PMID 24129571]

Gene products: SIK2, VCP